# 3-oxo-Delta1-steroid hydratase/dehydrogenase small subunit
KEGG ortholog K24718
Symbol: atcC
EC: 1.17.99.11

[Functional classification]
* KEGG Orthology (KO) > Not Included in Pathway or Brite > Unclassified: metabolism > Enzymes with EC numbers
* Enzymes > 1. Oxidoreductases > 1.17  Acting on CH or CH2 groups > 1.17.99  With unknown physiological acceptors > 1.17.99.11  3-oxo-Delta1-steroid hydratase/dehydrogenase

[Cross-references]
* COG: COG2080

[References]
* Yang FC et al. Integrated multi-omics analyses reveal the biochemical mechanisms and phylogenetic relevance of anaerobic androgen biodegradation in the environment. ISME J 10:1967-83 (2016) doi:10.1038/ismej.2015.255
